ZDB-PUB-201002-150 D. rerio, tie1, heart morphogenesis
GO-CAM causal activity model. Organism: Danio rerio.
Gene products: tie1

Activities:
1. activity of tie1
   is causally upstream of or within heart morphogenesis [PMID 32971120]